Intracellular copper, increased
Key event 2339, AOP-Wiki

Level of organisation: Cellular
Downstream events: Oligomerisation of dihydrolipoamide acetyltransferase (DLAT), increased; Iron-sulfur cluster assembly, impaired

Part of:
- Increase of intracellular copper leading to cuproptosis via interference with energy metabolism (AOP 590, as molecular initiating event)